Reaction: Reduced acceptor + Triiodothyronine <-> H+ + I- + Acceptor + 3,3'-Diiodothyronine (SABIO-RK)
MetaNetX Reaction: MNXR133880

Homo sapiens: thyroxine 5-deiodinase (EC 1.21.99.3), DIO3 (P55073). Source: Substitution of cysteine for selenocysteine in the catalytic center of type III iodothyronine deiodinase reduces catalytic efficiency and alters substrate preference (PMID 12746313).
  Triiodothyronine + Reduced acceptor => I- + Acceptor + 3,3'-Diiodothyronine + H+; rate law Michaelis-Menten; recombinant; pH 7.2, 37 °C; Vmax 1.333e-11 mol s^-1 g^-1, Vmax/Km(Triiodothyronine) 0.005 l g^-1 s^-1, concentration(Reduced acceptor) 0.0003 M, concentration(Triiodothyronine) 1e-09 to 1e-08 M, Km(Triiodothyronine) 3.1e-09 M
  Reduced acceptor + Triiodothyronine => 3,3'-Diiodothyronine + I- + H+ + Acceptor; rate law Michaelis-Menten; recombinant; pH 7.2, 37 °C; concentration(Triiodothyronine) 1e-09 to 1e-08 M, Km(Triiodothyronine) 3.6e-09 M, Vmax 2e-11 mol s^-1 g^-1, Vmax/Km(Triiodothyronine) 0.005 l g^-1 s^-1, concentration(Reduced acceptor) 0.001 M
  Reduced acceptor + Triiodothyronine => I- + Acceptor + 3,3'-Diiodothyronine + H+; rate law Michaelis-Menten; recombinant; pH 7.2, 37 °C; Km(Triiodothyronine) 4.8e-09 M, Vmax/Km(Triiodothyronine) 0.006667 l g^-1 s^-1, Vmax 2.833e-11 mol s^-1 g^-1, concentration(Reduced acceptor) 0.003 M, concentration(Triiodothyronine) 2e-09 to 5e-09 M
  Triiodothyronine + Reduced acceptor => 3,3'-Diiodothyronine + Acceptor + H+ + I-; rate law Michaelis-Menten; recombinant; pH 7.2, 37 °C; Km(Triiodothyronine) 6.6e-09 M, concentration(Triiodothyronine) 1e-09 to 1e-08 M, Vmax 3.667e-11 mol s^-1 g^-1, Vmax/Km(Triiodothyronine) 0.005 l g^-1 s^-1, concentration(Reduced acceptor) 0.01 M
  Reduced acceptor + Triiodothyronine => I- + H+ + 3,3'-Diiodothyronine + Acceptor
  Triiodothyronine + Reduced acceptor => H+ + 3,3'-Diiodothyronine + Acceptor + I-
  Reduced acceptor + Triiodothyronine => 3,3'-Diiodothyronine + Acceptor + I- + H+
  Reduced acceptor + Triiodothyronine => 3,3'-Diiodothyronine + H+ + Acceptor + I-
  Triiodothyronine + Reduced acceptor => Acceptor + 3,3'-Diiodothyronine + I- + H+; tissue placenta; rate law Michaelis-Menten; pH 7.2, 37 °C; Vmax/Km(Triiodothyronine) 0.001667 l g^-1 s^-1, Vmax 5e-12 mol s^-1 g^-1, Km(Triiodothyronine) 2.8e-09 M, concentration(Reduced acceptor) 0.001 M
  Triiodothyronine + Reduced acceptor => H+ + 3,3'-Diiodothyronine + Acceptor + I-; tissue placenta; rate law Michaelis-Menten; pH 7.2, 37 °C; Vmax 6.667e-12 mol s^-1 g^-1, concentration(Reduced acceptor) 0.003 M, Vmax/Km(Triiodothyronine) 0.001667 l g^-1 s^-1, Km(Triiodothyronine) 3.4e-09 M
  Triiodothyronine + Reduced acceptor => H+ + I- + Acceptor + 3,3'-Diiodothyronine; tissue placenta; rate law Michaelis-Menten; pH 7.2, 37 °C; Km(Triiodothyronine) 4.1e-09 M, Vmax 8.333e-12 mol s^-1 g^-1, concentration(Reduced acceptor) 0.01 M, Vmax/Km(Triiodothyronine) 0.001667 l g^-1 s^-1
  Reduced acceptor + Triiodothyronine => 3,3'-Diiodothyronine + I- + H+ + Acceptor; inhibited by Aurothioglucose
  Reduced acceptor + Triiodothyronine => 3,3'-Diiodothyronine + Acceptor + I- + H+; inhibited by Aurothioglucose
  Reduced acceptor + Triiodothyronine => Acceptor + H+ + I- + 3,3'-Diiodothyronine; inhibited by N-Bromoacetyl-3,5,3'-triiodothyronine
  Reduced acceptor + Triiodothyronine => H+ + Acceptor + 3,3'-Diiodothyronine + I-; inhibited by N-Bromoacetyl-3,5,3'-triiodothyronine
Homo sapiens: thyroxine 5-deiodinase (EC 1.21.99.3), DIO3 (P55073). Source: The iodothyronine selenodeiodinases are thioredoxin-fold family proteins containing a glycoside hydrolase clan GH-A-like structure (PMID 12847093).
  Triiodothyronine + Reduced acceptor => H+ + Acceptor + 3,3'-Diiodothyronine + I-
  Reduced acceptor + Triiodothyronine => Acceptor + 3,3'-Diiodothyronine + I- + H+; inhibited by Propylthiouracil
  values for mutant P146S, pH 6.9, 37.0 °C: Km(Triiodothyronine) 1e-08 M